Organism: Pseudomonas aeruginosa PAO1
Location: Cytoplasmic
General function: Involved in 1,4-alpha-glucan branching enzyme activity
Specific function: Catalyzes the formation of the alpha-1,6-glucosidic linkages in glycogen by scission of a 1,4-alpha-linked oligosaccharide from growing alpha-1,4-glucan chains and the subsequent attachment of the oligosaccharide to the alpha-1,6 position. Has a preference for transferring chains of 5 to 16 glucose units

## Reactions
a 1,4-α-D-glucan <=> Glycogen
branching glycogen => Glycogen

## Metabolites
1,4-alpha-D-glucan; Amylose; Glycogen

## Gene Ontology
Function: 1,4-alpha-glucan branching enzyme activity; binding; catalytic activity; cation binding; hydrolase activity; hydrolase activity, acting on glycosyl bonds; hydrolase activity, hydrolyzing O-glycosyl compounds; ion binding; transferase activity; transferase activity, transferring glycosyl groups; transferase activity, transferring hexosyl groups
Process: alcohol metabolic process; carbohydrate metabolic process; glucose metabolic process; glycogen biosynthetic process; glycogen metabolic process; hexose metabolic process; metabolic process; monosaccharide metabolic process; primary metabolic process; small molecule metabolic process

Protein: 1,4-alpha-glucan-branching enzyme (glgB, PA2153); also called 1,4-alpha-D-glucan:1,4-alpha-D-glucan 6-glucosyl-transferase, Glycogen-branching enzyme, BE